Pathway figure: Process of ferroptosis
Paper: Autophagy-Dependent Ferroptosis: Machinery and Regulation. Jiao Liu, et al. Cell Chem Biol. ;27(4):420-435. PMC7166192, Figure 3
Text mining of the figure suggests these Homo sapiens genes: ACSL4, GPX4, SLC11A2, TFRC, LPCAT3, AIFM2, SLC40A1

Caption: The ferroptotic response is characterized by iron accumulation and lipid peroxidation, resulting in the formation of lipid peroxides. Increased iron not only triggers the Fenton reaction to produce ROS, but also increases the activity of iron-containing enzymes (e.g., ALOX), which contributes to lipid peroxidation. The activation of the GPX4, AIFM2, or ESCRT-III pathways can limit or repair the oxidation of PUFAs that result from the activation of the ACSL4-LPCAT3-ALOX pathway. See also .
